Pathway figure: Sphingolipid metabolic pathway in normal and psoriatic keratinocyte
Paper: Abnormal Sphingolipid World in Inflammation Specific for Lysosomal Storage Diseases and Skin Disorders. Marta Moskot, et al. Int J Mol Sci. 2018 Jan;19(1):247. PMC5796195, F2

Caption: (A) Sphingolipid metabolic pathway in normal and psoriatic keratinocyte. In psoriatic keratinocytes, the level of ceramides is lowered, while the level of S1P is increased. (B) Possible effect of metabolic disturbances of sphingolipids on the development of psoriasis. Red arrow indicates a reduced level of ceramides, while green arrow presents an elevated level of S1P.
